Organism: Homo sapiens

Regulation collected from pathway and interaction resources:
1. DPP6 (A-type potassium channel modulatory protein DPP6) activates [this gene product] [HINT, SIGNOR; PMID 15454437, 34552243, 35597238, 17130523]
2. KCNIP3 (Calsenilin) inhibits [this gene product] [BioGRID, CA1, Cui2007, Wang; PMID 32641494, 12451113, 12829703]
3. PRKACA (cAMP-dependent protein kinase catalytic subunit alpha) inhibits [this gene product] [CA1, Cui2007, PhosphoSite, Wang, iPTMnet, phosphoELM; PMID 12451113, 10681507, 20045463]
4. CAMK2G (Calcium/calmodulin-dependent protein kinase type II subunit gamma) acts on [this gene product] [PhosphoPoint, PhosphoSite, Sparser; PMID 15071113, 24404150]
5. KCNIP4 (Kv channel-interacting protein 4) activates [this gene product] [HPRD, SIGNOR; PMID 11847232, 24811166]
6. MAPK1 (Mitogen-activated protein kinase 1) activates [this gene product] [CA1, Cui2007, SIGNOR, Wang, iPTMnet; PMID 11080179, 12077183]
7. CAMK2A (Calcium/calmodulin-dependent protein kinase type II subunit alpha) activates [this gene product] [CA1, Cui2007, PhosphoPoint, PhosphoSite, Wang; PMID 15071113]
8. CAMK2B (Calcium/calmodulin-dependent protein kinase type II subunit beta) acts on [this gene product] [PhosphoPoint, PhosphoSite; PMID 15071113]
9. CAMK2D (Calcium/calmodulin-dependent protein kinase type II subunit delta) acts on [this gene product] [PhosphoPoint, PhosphoSite; PMID 15071113]
10. DPP10 (Inactive dipeptidyl peptidase 10) activates [this gene product] [SIGNOR, Wang; PMID 15454437]
11. FLNA (Filamin-A) activates [this gene product] [SIGNOR; PMID 11102480]
12. IL16 (Pro-interleukin-16) acts on [this gene product] [CellTalkDB, Cellinker, EMBRACE, Fantom5, HPRD, Ramilowski2015, iTALK; PMID 10479680]
13. IRX5 (Iroquois-class homeodomain protein IRX-5) activates (majority of sources) or inhibits [this gene product] [ExTRI, GEREDB, NTNU.Curated, SIGNOR; PMID 16239150, 18815185]
14. AR (Androgen receptor) regulates transcription of [this gene product] [HTRIdb; PMID 20610535]
15. Phosphorylation at Thr38 by PRKACA [KEA; PMID 10681507]
16. Phosphorylation at Ser438 by CAMK2G [KEA, Sparser; PMID 15071113, 24404150]; CAMK2A [KEA; PMID 15071113]; CAMK2B [KEA; PMID 15071113]; CAMK2D [KEA; PMID 15071113]
17. Phosphorylation at Ser459 by CAMK2G [KEA; PMID 15071113]; CAMK2A [KEA; PMID 15071113]; CAMK2B [KEA; PMID 15071113]; CAMK2D [KEA; PMID 15071113]
18. Phosphorylation at Ser552 by PRKACA [KEA, PhosphoSite; PMID 10681507]
19. Phosphorylation at Thr602 by MAPK1 [SIGNOR; PMID 11080179]
20. Phosphorylation at Thr607 by MAPK1 [SIGNOR; PMID 11080179]
21. Phosphorylation at Ser616 by MAPK1 [SIGNOR; PMID 11080179]
22. Binding partners, no direction known: FLNC [HPRD, Lit-BM-17; PMID 11102480]; KCNIP1 [HINT, HPRD, Lit-BM-17, SPIKE; PMID 14980207, 15358149, 34552243, 15184042, 10676964]; KCNIP2 [BioGRID, HINT, HPRD; PMID 11287421, 20709747, 14623880, 14980201, 15358149, 35597238]

Intercellular roles and location: intracellular, ion channel, peripheral, plasma membrane, transmembrane, transporter

Target: KCND2
Identifier: Q9NZV8
Protein name: A-type voltage-gated potassium channel KCND2